Rln1 (MGI:MGI:97931)
Organism: Mus musculus
Type: Gene Ontology causal activity model

Annotated activities:
- Rln1 acts causally upstream of or within prostate gland growth (occurs in prostate epithelium) [PMID 12861045]
- Rln1 acts causally upstream of or within developmental growth (occurs in testis) [PMID 12861045]
- Rln1 acts causally upstream of or within adenylate cyclase-modulating G protein-coupled receptor signaling pathway [GO_REF:0000008]
- Rln1 acts causally upstream of or within not prostate gland growth (occurs in prostate epithelium) [PMID 19261221]
- Rln1 acts causally upstream of or within developmental growth (occurs in seminal vesicle) [PMID 12861045]
- Rln1 acts causally upstream of or within developmental growth (occurs in epididymis) [PMID 12861045]
- Rln1 acts causally upstream of or within positive regulation of nitric oxide-cGMP mediated signal transduction [GO_REF:0000008, PMID 19073841]
- Rln1 has signaling receptor binding; occurs in brain white matter [PMID 8216305]